The Anaplasma P44 (A-P44) Porin Family (TC 1.B.49)
==================================================

Transporter Classification Database family. Class 1: Channels/Pores; subclass 1.B: β-Barrel Porins. Superfamily: Outer Membrane Pore-forming Protein I (OMPP-I) Superfamily.

Anaplasma phagocytophilum, an obligatory intracellular bacterium that causes human granulocytic anaplasmosis, has a small genome and needs to acquire many compounds from its host. The isolated outer membrane of A. phagocytophilum has porin activity as measured by a liposome swelling assay (Huang et al., 2007). The activity allows the diffusion of L-glutamine, the monosaccharides arabinose and glucose, the disaccharide sucrose, and even the tetrasaccharide stachyose, and this diffusion could be inhibited with an anti-P44 monoclonal antibody. P44s are the most abundant outer membrane proteins of A. phagocytophilum. The P44 protein demonstrates characteristics consistent with porins of gram-negative bacteria, including detergent solubility, heat modifiability, a predicted structure of amphipathic and antiparallel beta-strands, an abundance of polar residues, and a C-terminal phenylalanine. When reconstituted into proteoliposomes, purified P44s exhibited porin activity. P44s are encoded by approximately 100 p44 paralogs and go through extensive antigenic variation. The 16-transmembrane β-strands consist of conserved P44 N- and C-terminal regions. By looping out the hypervariable region, the porin structure is conserved among diverse P44 proteins yet enables antigenic variation for immunoevasion. The tricarboxylic acid (TCA) cycle of A. phagocytophilum is incomplete and requires the exogenous acquisition of L-glutamine or L-glutamate for function. Efficient diffusion of L-glutamine across the outer membrane suggests that the porin feeds the Anaplasma TCA cycle and that the relatively large pore size provides Anaplasma with the necessary metabolic intermediates from the host cytoplasm (Huang et al., 2007).

The transport reaction catalyzed by P44 is:

Small molecule (out) small molecule (in)